Il17a+Il17f
Organism: Mus musculus

Receptors in cell-cell communication lists:
1. Il17ra+Il17rc: listed by CellChatDB v2, LIANA mouse consensus; IL17 signalling; secreted signaling; PMID 24813051